Complex: SNARE complex (Snap29, Stx1a)
Organism: Rattus norvegicus
Source: CORUM 5.0

Subunits:
- Snap29
- Stx1a